fenoxycarb
Moina macrocopa, Comparative Toxicogenomics Database, MeSH C052034

Fenoxycarb results in decreased expression of mRNA:
- ABAT, ABCC1, ABCD2, ACADVL, ACO-2, AGXT, ALAS1, ALDH1B1, ALPHATUB84B, AMY2A, ANXB10, APKC, ARALAR1, ASS1, ATPSYNBETA, AUH, BTBD10, BTF3, C24G6.8, CDC14A, CDC5L, CDK1, CLPX, COL11A1, CONT, COPROX, CPA1, CRNKL1, CYC1, CYP4C3, DBO, DDAH1, DDC, DDX47, DNC, DSP1, ECE1, EDEM2, EDF1, EIF3D1, EIF3E, EIF4A2, EIF6, ELOVL6, ENDOA, EST-6, FDPS, FH, FIB, FLFL, GALPHAQ, GCAT, GLS, GMPPA, GOL, GOT-1.2, GPAT4, GSK3B, GSTD1, GYC32E, HADHB, HEL25E, HERC2, HIS2AV, HN, HSPA9, IDH3A, IDH3B, IDH3G, ILK, IMP3, ISYNA1.S, JAGN, KAT8, KCTD9, KPNA2, L3MBTL3, LCT, LIN-10, LMAN2, LTA4H, MAD, MAP2K1, MAP2K6, MAP4K3, MBD4, MCM3, ME1, METTL6, MICU3, MKLN1, MOB4, MP20, MRPL13, MRPL16, NACALPHA, NAGK, NCAPH, NCK2, NDUFS8, NEP-11, NOS1AP, NT5C2, NTHL1, PDE2A, PDK, PDK1, PGAM1, PGK-1, PGRMC2, PHKG1, PHYH, PLK1, POLR2C, POLR2D, POLR2E, PPP1CA, PPP2R5D, PPT1, PRPF19, PTF1A, PTGR1, PTPA, RAB32, RACK1, RBCK1, RBM22, RBM39, RHBG, RHEB, RPL11, RPL13, RPL18A, RPL32, RPL40, RPS23, RPS26, RRM2, SAM-S, SC5D, SEPTIN1, SF3A3, SFXN1, SHMT2, SIM1, SLC25A32, SLC39A10, SLC39A14, SLC7A6, SLC7A9 (PMID 31927065)
- SLGA, SP5, SPLY, SQH, SUGCT, TAT, TDH, TFB1M, THG1L, TIM14, TK1, TNT, TPNC41C, TRIM71, TRIP13, TWIST2, TXNL1, UCP2, UHRF1, UROC1, VHA26, W, WARS2, WSB1, XPNPEP1, YMEL-1, ZASP52 (PMID 31927065)

Fenoxycarb results in increased expression of mRNA:
- ABCA5, ACP2, ACVR1, ALDH, ALDH5A1, ALDH8A1, AMPD2, ANXA13, ANXA8L1, ANXB11, AP2S1, ARF4, ARPC5, ATAD1, ATP2B3, B4GALT7, BTBD3, CALR, CAP1, CAT, CCT8, CDKAL1, CHIC, CMIP, COMP, CPQ, CREG1, CSNK2B, DDOST, DHDDS, DNAJA2, DNAJB11, DPPIII, DPYS, ECHS1, EMB-9, EMC3, EXOSC7, FABP3, FAH, FBP2, FKBP2, FKBP4, FPR2, GABARAP, GALE, GBE1, GLCAT-P, GLUPRORS, GLYP, GPN2, GTF2H2, HADHA, HDAC5, HDC, HEX-T2, HMG20A, HPD, HR3, HR4, HSDL2, HSP83, HSPA8, KTI12, LET-268, LIN7B, LOLAL, LZTR1, MANBA, MARCHF6, MCEE, MESH, MICU1, MKNK1, MLC1, MRPL4, NAA10, NARS1, NAS-13, NAT10, NCA, NPRL2, NSA2, NURF-38, PAPSS2, PDE9A, PDIA6, PEPCK, PGM2L1, PGM3, PLOD1, PP2B-14D, PPP1R7, PPP2CA, PTP10D, PURA, RABGGTB, RAD9A, RANGAP1, RPL21, RPL23, RPL4, RPRD1A, RRP9, RYR2, SARM, SEC11C, SEH1L, SGK3, SKIC8, SLC25A11, SLC25A27, SLC35C1, SLC5A1, SLI, SMSR, SN, SND1, SW, SWIP-1, TMEM184B, TNPO1, TOMM20B, TRAM1L1, TRIB1, TYRRS-M, TYW1, U2AF50, UBC4, UFD1, USP7, UXS1, VPS28, VPS53, ZMAT2, ZPR1 (PMID 31927065)

Fenoxycarb affects the expression of mRNA:
- 14-3-3EPSILON, ACE, ACSL1, ACSS3, ACTR1A, AFG3L2, ATP5F1D, ATPSYND, CDO1, CHMP6, DNAJ-1, ENDOG, ENO, FHL2, GID4, GLUT1, HSD17B12, HSP90B1, IDH2, LAMTOR3, LIG1, MHC, PFK, RDGA, SLC6A1, SOCS6, STT3B, TMED3, TYMP, UBC2, UCKL1, URO, WOL (PMID 31927065)

Effects on cell and tissue processes:
- fenoxycarb affects growth, in Body Regions (PMID 31927065)
- fenoxycarb results in decreased reproduction (PMID 31927065)
